Organism: Homo sapiens
Type: enzyme
EC: 2.3.2.23
General function: Involved in acid-amino acid ligase activity
Domains: UQ_con (PF00179)

Associated metabolites:
Adenosine monophosphate; Pyrophosphate; Adenosine triphosphate; Phosphate

Gene Ontology:
Function: small conjugating protein ligase activity; acid-amino acid ligase activity; ligase activity, forming carbon-nitrogen bonds; catalytic activity; ligase activity
Process: macromolecule modification; protein modification process; post-translational protein modification; macromolecule metabolic process; regulation of protein metabolic process; regulation of macromolecule metabolic process; metabolic process; regulation of metabolic process; regulation of biological process; biological regulation

Protein: Galactosyl transferase-associated protein (gene GTAP, UniProt Q29SN7, HMDBP09294)